EC 1.13.11.48: 3-hydroxy-2-methylquinolin-4-one 2,4-dioxygenase

Other names: (1H)-3-hydroxy-4-oxoquinaldine 2,4-dioxygenase
Class: Oxidoreductases (EC 1.-.-.-) > Acting on single donors with incorporation of molecular oxygen (oxygenases). The oxygen incorporated need not be derived from O2 (EC 1.13.-.-) > With incorporation of two atoms of oxygen (EC 1.13.11.-)
Reaction catalysed:
- 3-hydroxy-2-methyl-1H-quinolin-4-one + O2 = N-acetylanthranilate + CO + H(+)
Rhea reactions: 3-hydroxy-2-methyl-1H-quinolin-4-one + O2 = N-acetylanthranilate + CO + H(+) (RHEA:21572)
Comments:
- Does not contain a metal center or organic cofactor.
- Fission of two C-C bonds: 2,4-dioxygenolytic cleavage with concomitant release of carbon monoxide.
- The enzyme from Arthrobacter sp. can also act on 3-hydroxy-4-oxoquinoline, forming N-formylanthranilate and CO (cf. EC 1.13.11.47), but more slowly.

Swiss-Prot proteins (1 in 1 organisms):
- Paenarthrobacter nitroguajacolicus (Arthrobacter nitroguajacolicus): hod (O31266)
